Reaction: 4 H(+) + 4 ADP + 4 L-glutamate + adenosylcob(III)yrate + 4 phosphate = 4 L-glutamine + 4 ATP + Adenosyl cobyrinate diamide + 4 H2O
Mass and charge balanced.
Compounds:
- H(+) (MNXM1; mnx:PROTON), H, charge 1, SMILES [H+]
- ADP (MNXM40333; chebi:456216), C10H12N5O10P2, charge -3, SMILES NC1=NC=NC2=C1N=CN2[C@@H]1O[C@H](COP(=O)([O-])OP(=O)([O-])[O-])[C@@H](O)[C@H]1O
- L-glutamate (MNXM741173; chebi:29985), C5H8NO4, charge -1, SMILES [NH3+][C@@H](CCC(=O)[O-])C(=O)[O-]
- adenosylcob(III)yrate (MNXM877; chebi:58504), C55H76CoN15O11, charge 0, SMILES CC1=C2N3[C@H]([C@H](CC(N)=O)[C@@]2(C)CCC(=O)[O-])[C@]2(C)[N+]4=C(C(C)=C5[N+]6=C(C=C7[N+](=C1[C@@H](CCC(N)=O)C7(C)C)[Co-2]364C[C@H]1O[C@@H](N3C=NC4=C3N=CN=C4N)[C@H](O)[C@@H]1O)[C@@H](CCC(N)=O)[C@]5(C)CC(N)=O)[C@@H](CCC(N)=O)[C@]2(C)CC(N)=O
- phosphate (MNXM9; chebi:43474), HO4P, charge -2, SMILES [H]OP(=O)([O-])[O-]
- L-glutamine (MNXM37; chebi:58359), C5H10N2O3, charge 0, SMILES NC(=O)CC[C@H]([NH3+])C(=O)[O-]
- ATP (MNXM3; chebi:30616), C10H12N5O13P3, charge -4, SMILES NC1=NC=NC2=C1N=CN2[C@@H]1O[C@H](COP(=O)([O-])OP(=O)([O-])OP(=O)([O-])[O-])[C@@H](O)[C@H]1O
- Adenosyl cobyrinate diamide (MNXM735499; biggM:adcobdam), C55H68CoN11O15, charge -4, SMILES C/C1=C2/N([Co+]C[C@H]3O[C@@H](N4C=NC5=C4N=CN=C5N)[C@H](O)[C@@H]3O)[C@H]([C@H](CC(=O)[O-])[C@@]2(C)CCC(=O)[O-])[C@]2(C)N=C(/C(C)=C3\N=C(/C=C4\N=C1[C@@H](CCC(=O)[O-])C4(C)C)[C@@H](CCC(=O)[O-])[C@]3(C)CC(N)=O)[C@@H](CCC(=O)[O-])[C@]2(C)CC(N)=O
- H2O (WATER; mnx:WATER), H2O, charge 0, SMILES [H]O[H]

The same reaction in each source database:
- BiGG: 4 ADP C10H12N5O10P2 + 4 L-Glutamate + 4 H+ + 4 Phosphate + Adenosyl-cobyric acid = 4 ATP C10H12N5O13P3 + 4 L-Glutamine + 4 H2O H2O + Adenosyl cobyrinate diamide

Names: Adenosylcobyric acid synthase (glutamine-hydrolysing); adenosylcobyric acid synthase (glutamine-hydrolyzing)
EC numbers: 6.3.5.10 (adenosylcobyric acid synthase (glutamine-hydrolyzing))
Source identifiers: BiGG ADCYRS
MetaNetX MNXR149177
